MNXR120236: beta-ketoacyl-[acyl-carrier-protein] synthase II

Reaction: CO2 + a (5Z)-3-oxo-tetradec-5-enoyl-[acp] + a soluble [acyl-carrier protein] = a (3Z)-dodec-3-enoyl-[acp] + H(+) + a malonyl-[acp]
Mass and charge balanced.
EC numbers: 2.3.1.179 (beta-ketoacyl-[acyl-carrier-protein] synthase II); 2.3.1.41 (beta-ketoacyl-[acyl-carrier-protein] synthase I)

The same reaction in each source database:
- MetaCyc RXN-16615: a (3Z)-dodec-3-enoyl-[acp] + a malonyl-[acp] + H+ => a (5Z)-3-oxo-tetradec-5-enoyl-[acp] + a soluble [acyl-carrier protein] + CO2
